Pathway: polypeptide chain elongation
Organism: Shewanella baltica (strain OS185)

Class: Protein biosynthesis

Member: Elongation factor P, gene efp (Shew185_2139), UniProt A6WN92
  Location: Cytoplasm
  Function: Involved in peptide bond synthesis. Stimulates efficient translation and peptide-bond synthesis on native or reconstituted 70S ribosomes in vitro. Probably functions indirectly by altering the affinity of the ribosome for aminoacyl-tRNA, thus increasing their reactivity as acceptors for peptidyl transferase.
  Evidence for the pathway: by sequence model
